SPR3 (SGD:S000003291)
GO-CAM causal activity model. Organism: Saccharomyces cerevisiae S288C.

Annotated activities:
- SPR3 acts in ascospore formation [mutant phenotype: PMID 8636217]
- SPR3 has structural molecule activity [sequence similarity: PMID 7590307]
Other statements:
- SPR3 (located in ascospore wall) [direct assay: PMID 8636217]
- SPR3 (located in cytosol) [high throughput direct assay: PMID 26928762]
- SPR3 (located in prospore membrane) [direct assay: PMID 18826657]
- SPR3 (part of septin complex) [high throughput direct assay: PMID 24390141]